hsa-miR-205-5p
Type: microRNA
Organism: Homo sapiens
Identifier: URS0000446722_9606

Targets:
1. hsa-miR-205-5p (microRNA) represses the expression of LRP1 by post transcriptional regulation. PMID 24525843